Increase, Cell cycle disruption leads to Demyelination, increased
Key event relationship 3662, AOP-Wiki
Upstream event: Increase, Cell cycle disruption
Downstream event: Demyelination, increased

Part of:
- Decreased thyroid hormone levels in the brain regulated via transport, metabolism and TR activation leading to decreased cognition and motor function (AOP 610)